JWS Online model yao1


The SBML for this model was obtained from the BioModels database (BioModels ID: BIOMD0000000318) Biomodels notes: Bifurcation diagram as in fig. 1B of the original publication. The diagram was computed using SBW and its Auto2000 frontend (http://sys-bio.org/fbergman/files/latest/SetupAutoWrapper.exe) and gnuplot. JWS Online curation: This model was curated by reproducing the figures as described in the BioModels Notes. No additional changes were made.

A bistable Rb-E2F switch underlies the restriction point.

  • Guang Yao
  • Tae Jun Lee
  • Seiichi Mori
  • Joseph R Nevins
  • Lingchong You
Nat. Cell Biol. 2008; 10 (4): 476-482
Abstract
The restriction point (R-point) marks the critical event when a mammalian cell commits to proliferation and becomes independent of growth stimulation. It is fundamental for normal differentiation and tissue homeostasis, and seems to be dysregulated in virtually all cancers. Although the R-point has been linked to various activities involved in the regulation of G1-S transition of the mammalian cell cycle, the underlying mechanism remains unclear. Using single-cell measurements, we show here that the Rb-E2F pathway functions as a bistable switch to convert graded serum inputs into all-or-none E2F responses. Once turned ON by sufficient serum stimulation, E2F can memorize and maintain this ON state independently of continuous serum stimulation. We further show that, at critical concentrations and duration of serum stimulation, bistable E2F activation correlates directly with the ability of a cell to traverse the R-point.

1e-06 mole
3600.0 second
2.7777777777777777e-10 mole litre^(-1.0) second^(-1.0)
1e-06 mole litre^(-1.0)
0.0002777777777777778 second^(-1.0)
277.77777777777777 mole^(-1.0) litre second^(-1.0)
1.0 dimensionless
Compartments (id, dimensions, size)
cell cell 3.0 1.0
Species (id, initial quantity, compartment)
CD CycD 0.0 cell (cell)
CE CycE 0.0 cell (cell)
EF E2F 0.0 cell (cell)
MC Myc 0.0 cell (cell)
RB Rb 0.0 cell (cell)
RE Rb-E2F complex 0.55 cell (cell)
RP phosphorylated Rb 0.0 cell (cell)

Reactions (id, equation, then rate law)
r1 ∅ > MC

cell * (kM * S / (KS + S))
r10 RP > RB

cell * (kkRBUP * RP / (Kp + RP))
r11 MC > ∅

cell * dMC * MC
r12 EF > ∅

cell * dEF * EF
r13 CE > ∅

cell * dCE * CE
r14 CD > ∅

cell * dCD * CD
r15 RB > ∅

cell * dRB * RB
r16 RP > ∅

cell * dRP * RP
r17 RE > ∅

cell * dRE * RE
r2 ∅ > CD

cell * (kkCDS * S / (KS + S))
r3 ∅ > EF

cell * (kkEF * MC * EF / ((KMC + MC) * (KEF + EF)) + kkb * MC / (KMC + MC))
r4 ∅ > CE

cell * (kkCE * EF / (KEF + EF))
r5 ∅ > CD

cell * (kkCD * MC / (KMC + MC))
r6 ∅ > RB

cell * kkRB
r7 RE > EF + RP

cell * (kkRBPP * CD * RE / (KD + RE) + kkRBPP * CE * RE / (KE + RE))
r8 EF + RB > RE

cell * kkRE * RB * EF
r9 RB > RP

cell * (kkRBP * CD * RB / (KD + RB) + kkRBP2 * CE * RB / (KE + RB))

Global parameters

Id Value
S 1.0 dimensionless

Local parameters

Id Value Reaction
KS 0.5 dimensionless r1
kM 1.0 uM per hr r1
KS 0.5 dimensionless r2
kkCDS 0.45 uM per hr r2
KEF 0.15 uM r3
KMC 0.15 uM r3
kkEF 0.4 uM per hr r3
kkb 0.003 uM per hr r3
KEF 0.15 uM r4
kkCE 0.35 uM per hr r4
KMC 0.15 uM r5
kkCD 0.03 uM per hr r5
kkRB 0.18 uM per hr r6
KD 0.92 uM r7
KE 0.92 uM r7
kkRBPP 18.0 per hr r7
kkRE 180.0 per_uM per hr r8
KD 0.92 uM r9
KE 0.92 uM r9
kkRBP 18.0 per hr r9
kkRBP2 18.0 per hr r9
Kp 0.01 uM r10
kkRBUP 3.6 uM per hr r10
dMC 0.7 per hr r11
dEF 0.25 per hr r12
dCE 1.5 per hr r13
dCD 1.5 per hr r14
dRB 0.06 per hr r15
dRP 0.06 per hr r16
dRE 0.03 per hr r17

Assignment rules

Rate rules

Algebraic rules

Trigger Assignments
gt(time, 0) S = 20
gt(time, 5) S = 1